A compound

Properties
* Formula: C10H13ClN2
* Exact mass: 196.0767
* Mol weight: 196.67

Classification
* Narcotics and psychotropics in Japan [br08308.html] > Narcotics by Cabinet Order Article 1 (163 substances)

Name of this compound: m-Chlorophenylpiperazine
KEGG compound C11738
Also called: 1-(3-Chlorophenyl)piperazine; mCPP

Cross-references
* CAS: 6640-24-0
* PubChem: 13903
* NIKKAJI: J227.960F
